Arsenic (part 12 of 41)
Homo sapiens, Comparative Toxicogenomics Database, MeSH D001151

- [sodium arsenite results in increased abundance of Arsenic] which results in increased expression of DYNC1LI1 mRNA (PMID 39836092)
- [sodium arsenite results in increased abundance of Arsenic] which results in increased expression of DYNC1LI2 mRNA (PMID 39836092)
- [[sodium arsenite results in increased abundance of Arsenic] co-treated with [manganese chloride results in increased abundance of Manganese]] results in decreased expression of DYNC2H1 mRNA (PMID 39836092)
- [sodium arsenite results in increased abundance of Arsenic] which results in decreased expression of DYNC2H1 mRNA (PMID 39836092)
- [sodium arsenite results in increased abundance of Arsenic] which results in decreased expression of DYNC2I2 mRNA (PMID 39836092)
- [sodium arsenite results in increased abundance of Arsenic] which results in increased expression of DYNLL1 mRNA (PMID 39836092)
- [sodium arsenate results in increased abundance of Arsenic] which results in decreased expression of DYNLRB2 mRNA (PMID 32525701)
- [sodium arsenite results in increased abundance of Arsenic] which results in decreased expression of DYNLT2B mRNA (PMID 39836092)
- [sodium arsenite results in increased abundance of Arsenic] which results in increased expression of DYRK1A mRNA (PMID 39836092)
- [[sodium arsenite results in increased abundance of Arsenic] co-treated with [manganese chloride results in increased abundance of Manganese]] results in increased expression of DYRK4 mRNA (PMID 39836092)
- [sodium arsenite results in increased abundance of Arsenic] which results in increased expression of DYRK4 mRNA (PMID 39836092)
- [sodium arsenite results in increased abundance of Arsenic] which results in increased expression of DZIP1 mRNA (PMID 39836092)
- [[sodium arsenite results in increased abundance of Arsenic] co-treated with [manganese chloride results in increased abundance of Manganese]] results in decreased expression of DZIP1L mRNA (PMID 39836092)
- [sodium arsenite results in increased abundance of Arsenic] which results in decreased expression of DZIP1L mRNA (PMID 39836092)
- [sodium arsenate results in increased abundance of Arsenic] which results in decreased expression of E2F2 mRNA (PMID 32525701)
- [sodium arsenate results in increased abundance of Arsenic] which results in increased expression of E2F3 mRNA (PMID 32525701)
- [[sodium arsenite results in increased abundance of Arsenic] co-treated with [manganese chloride results in increased abundance of Manganese]] results in increased expression of E2F5 mRNA (PMID 39836092)
- [[sodium arsenite results in increased abundance of Arsenic] co-treated with [manganese chloride results in increased abundance of Manganese]] results in decreased expression of E2F7 mRNA (PMID 39836092)
- [sodium arsenite results in increased abundance of Arsenic] which results in decreased expression of E2F7 mRNA (PMID 39836092)
- [[sodium arsenite results in increased abundance of Arsenic] co-treated with [manganese chloride results in increased abundance of Manganese]] results in decreased expression of E2F8 mRNA (PMID 39836092)
- [[sodium arsenite results in increased abundance of Arsenic] co-treated with [manganese chloride results in increased abundance of Manganese]] results in increased expression of EAF1 mRNA (PMID 39836092)
- [sodium arsenite results in increased abundance of Arsenic] which results in increased expression of EAF1 mRNA (PMID 39836092)
- [[sodium arsenite results in increased abundance of Arsenic] co-treated with [manganese chloride results in increased abundance of Manganese]] results in decreased expression of EBF4 mRNA (PMID 39836092)
- [sodium arsenite results in increased abundance of Arsenic] which results in increased expression of EBPL mRNA (PMID 39836092)
- [sodium arsenite results in increased abundance of Arsenic] which results in decreased expression of ECI1 mRNA (PMID 39836092)
- [sodium arsenite results in increased abundance of Arsenic] which results in decreased expression of EDC4 mRNA (PMID 39836092)
- [sodium arsenite results in increased abundance of Arsenic] which results in decreased expression of EDEM2 mRNA (PMID 39836092)
- [sodium arsenite results in increased abundance of Arsenic] which results in decreased expression of EDN1 mRNA (PMID 39836092)
- [sodium arsenite results in increased abundance of Arsenic] which results in decreased expression of EDRF1 mRNA (PMID 39836092)
- [[sodium arsenite results in increased abundance of Arsenic] co-treated with [manganese chloride results in increased abundance of Manganese]] results in decreased expression of EEIG2 mRNA (PMID 39836092)
- [[sodium arsenite results in increased abundance of Arsenic] co-treated with [manganese chloride results in increased abundance of Manganese]] results in increased expression of EFCAB11 mRNA (PMID 39836092)
- [sodium arsenite results in increased abundance of Arsenic] which results in decreased expression of EFEMP1 mRNA (PMID 39836092)
- [[sodium arsenite results in increased abundance of Arsenic] co-treated with [manganese chloride results in increased abundance of Manganese]] results in decreased expression of EFHC1 mRNA (PMID 39836092)
- [sodium arsenite results in increased abundance of Arsenic] which results in decreased expression of EFHC1 mRNA (PMID 39836092)
- [[sodium arsenite results in increased abundance of Arsenic] co-treated with [manganese chloride results in increased abundance of Manganese]] results in decreased expression of EFHD1 mRNA (PMID 39836092)
- [sodium arsenite results in increased abundance of Arsenic] which results in decreased expression of EFHD1 mRNA (PMID 39836092)
- [sodium arsenate results in increased abundance of Arsenic] which results in decreased expression of EFNB3 mRNA (PMID 32525701)
- [sodium arsenate results in increased abundance of Arsenic] which results in decreased expression of EFS mRNA (PMID 32525701)
- [Arsenic co-treated with Iron] results in decreased expression of EGFR mRNA (PMID 31739468)
- Arsenic results in increased expression of and results in increased phosphorylation of EGFR protein (PMID 36861143)
- EGFR gene SNP affects the susceptibility to Arsenic (PMID 31864032)
- [Arsenic results in increased abundance of Cacodylic Acid] which affects the expression of EGR1 mRNA (PMID 28793237)
- [Folic Acid co-treated with Arsenic] affects the expression of EGR1 mRNA (PMID 35490796)
- Folic Acid inhibits the reaction [Arsenic results in decreased methylation of EGR1 promoter] (PMID 35490796)
- [S-Adenosylmethionine co-treated with Arsenic] affects the expression of EGR1 mRNA (PMID 35490796)
- S-Adenosylmethionine inhibits the reaction [Arsenic results in decreased methylation of EGR1 promoter] (PMID 35490796)
- [S-Adenosylmethionine inhibits the reaction [Arsenic results in decreased methylation of EGR1 promoter]] which results in decreased expression of EGR1 mRNA (PMID 35490796, 35490796)
- [[sodium arsenite results in increased abundance of Arsenic] co-treated with [manganese chloride results in increased abundance of Manganese]] results in decreased expression of EGR1 mRNA (PMID 39836092)
- Arsenic inhibits the reaction [Estradiol results in increased expression of EGR3 mRNA] (PMID 33047385)
- [sodium arsenate results in increased abundance of Arsenic] which results in decreased expression of EGR3 mRNA (PMID 32525701)
- [EHMT2 protein co-treated with [sodium arsenite results in increased abundance of Arsenic]] results in decreased expression of MPG mRNA (PMID 33378118)
- [EHMT2 protein co-treated with [sodium arsenite results in increased abundance of Arsenic]] results in decreased expression of MPG protein (PMID 33378118)
- [EHMT2 protein co-treated with [sodium arsenite results in increased abundance of Arsenic]] results in decreased expression of PARP1 mRNA (PMID 33378118)
- [EHMT2 protein co-treated with [sodium arsenite results in increased abundance of Arsenic]] results in decreased expression of PARP1 protein (PMID 33378118)
- [EHMT2 protein co-treated with [sodium arsenite results in increased abundance of Arsenic]] results in decreased expression of XRCC1 mRNA (PMID 33378118)
- [EHMT2 protein co-treated with [sodium arsenite results in increased abundance of Arsenic]] results in decreased expression of XRCC1 protein (PMID 33378118)
- [[sodium arsenite results in increased abundance of Arsenic] which co-treated with BIX 01294] results in decreased expression of EHMT2 mRNA (PMID 33378118)
- [[sodium arsenite results in increased abundance of Arsenic] which co-treated with BIX 01294] results in decreased expression of EHMT2 protein (PMID 33378118)
- [sodium arsenite results in increased abundance of Arsenic] which results in increased expression of EID2 mRNA (PMID 39836092)
- [[sodium arsenite results in increased abundance of Arsenic] co-treated with [manganese chloride results in increased abundance of Manganese]] results in increased expression of EIF2A mRNA (PMID 39836092)
- [sodium arsenite results in increased abundance of Arsenic] which results in decreased expression of EIF2AK4 mRNA (PMID 39836092)
- [[sodium arsenite results in increased abundance of Arsenic] co-treated with [manganese chloride results in increased abundance of Manganese]] results in decreased expression of EIF2B2 mRNA (PMID 39836092)
- [sodium arsenite results in increased abundance of Arsenic] which results in increased expression of EIF2B4 mRNA (PMID 39836092)
- [sodium arsenite results in increased abundance of Arsenic] which results in decreased expression of EIF2D mRNA (PMID 39836092)
- [arsenic trichloride results in increased abundance of Arsenic] which results in decreased expression of EIF3B mRNA (PMID 35809665)
- [arsenic trichloride results in increased abundance of Arsenic] which results in decreased expression of EIF3I mRNA (PMID 35809665)
- [sodium arsenite results in increased abundance of Arsenic] which results in decreased expression of EIF3L mRNA (PMID 39836092)
- [[sodium arsenite results in increased abundance of Arsenic] co-treated with [manganese chloride results in increased abundance of Manganese]] results in increased expression of EIF3M mRNA (PMID 39836092)
- [sodium arsenite results in increased abundance of Arsenic] which results in increased expression of EIF3M mRNA (PMID 39836092)
- [sodium arsenate results in increased abundance of Arsenic] which results in decreased expression of EIF4E3 mRNA (PMID 32525701)
- Sirolimus inhibits the reaction [[[sodium arsenite results in increased abundance of Arsenic] which co-treated with Benzo(a)pyrene] results in increased phosphorylation of EIF4EBP1 protein] (PMID 32802178)
- [[sodium arsenite results in increased abundance of Arsenic] which co-treated with Benzo(a)pyrene] results in increased phosphorylation of EIF4EBP1 protein (PMID 32802178)
- Wortmannin inhibits the reaction [[[sodium arsenite results in increased abundance of Arsenic] which co-treated with Benzo(a)pyrene] results in increased phosphorylation of EIF4EBP1 protein] (PMID 32802178)
- [sodium arsenite results in increased abundance of Arsenic] which results in increased expression of EIF4ENIF1 mRNA (PMID 39836092)
- [arsenic trichloride results in increased abundance of Arsenic] which affects the expression of EIF4G1 mRNA (PMID 35809665)
- EIF5A mRNA results in increased susceptibility to Arsenic (PMID 17976673)
- [sodium arsenate results in increased abundance of Arsenic] which results in increased expression of EIF5A2 mRNA (PMID 32525701)
- [sodium arsenite results in increased abundance of Arsenic] which results in decreased expression of EIPR1 mRNA (PMID 39836092)
- [[sodium arsenite results in increased abundance of Arsenic] co-treated with [manganese chloride results in increased abundance of Manganese]] results in decreased expression of ELF2 mRNA (PMID 39836092)
- [[sodium arsenite results in increased abundance of Arsenic] co-treated with [manganese chloride results in increased abundance of Manganese]] results in decreased expression of ELFN2 mRNA (PMID 39836092)
- [[sodium arsenite results in increased abundance of Arsenic] co-treated with [manganese chloride results in increased abundance of Manganese]] results in increased expression of ELK3 mRNA (PMID 39836092)
- [sodium arsenite results in increased abundance of Arsenic] which results in increased expression of ELK3 mRNA (PMID 39836092)
- [sodium arsenite results in increased abundance of Arsenic] which affects the splicing of ELK4 mRNA (PMID 35072517)
- [sodium arsenate results in increased abundance of Arsenic] which results in decreased expression of ELMOD1 mRNA (PMID 32525701)
- [[sodium arsenite results in increased abundance of Arsenic] co-treated with [manganese chloride results in increased abundance of Manganese]] results in increased expression of ELOA mRNA (PMID 39836092)
- [Copper co-treated with [arsenic trichloride results in increased abundance of Arsenic]] results in increased expression of ELOB mRNA (PMID 35809665)
- [[sodium arsenite results in increased abundance of Arsenic] co-treated with [manganese chloride results in increased abundance of Manganese]] results in increased expression of ELOC mRNA (PMID 39836092)
- [sodium arsenite results in increased abundance of Arsenic] which results in increased expression of ELOC mRNA (PMID 39836092)
- [sodium arsenite results in increased abundance of Arsenic] which results in increased expression of ELOF1 mRNA (PMID 39836092)
- [sodium arsenate results in increased abundance of Arsenic] which results in decreased expression of ELOVL1 mRNA (PMID 32525701)
- [sodium arsenite results in increased abundance of Arsenic] which results in decreased expression of ELOVL2 mRNA (PMID 39836092)
- [sodium arsenate results in increased abundance of Arsenic] which results in decreased expression of ELOVL4 mRNA (PMID 32525701)
- [[sodium arsenite results in increased abundance of Arsenic] co-treated with [manganese chloride results in increased abundance of Manganese]] results in increased expression of ELP1 mRNA (PMID 39836092)
- [sodium arsenite results in increased abundance of Arsenic] which results in increased expression of ELP1 mRNA (PMID 39836092)
- [sodium arsenite results in increased abundance of Arsenic] which results in decreased expression of ELP5 mRNA (PMID 39836092)
- [sodium arsenite results in increased abundance of Arsenic] which results in decreased expression of ELP6 mRNA (PMID 39836092)
- [sodium arsenite results in increased abundance of Arsenic] which results in decreased expression of EMC1 mRNA (PMID 39836092)
- [[sodium arsenite results in increased abundance of Arsenic] co-treated with [manganese chloride results in increased abundance of Manganese]] results in increased expression of EMC3 mRNA (PMID 39836092)
- [sodium arsenite results in increased abundance of Arsenic] which results in increased expression of EMC3 mRNA (PMID 39836092)
- [sodium arsenite results in increased abundance of Arsenic] which results in increased expression of EMC4 mRNA (PMID 39836092)
- [sodium arsenite results in increased abundance of Arsenic] which results in increased expression of EMC6 mRNA (PMID 39836092)
- [sodium arsenite results in increased abundance of Arsenic] which results in increased expression of EMC7 mRNA (PMID 39836092)
- [sodium arsenite results in increased abundance of Arsenic] which results in increased expression of EMG1 mRNA (PMID 39836092)
- [[sodium arsenite results in increased abundance of Arsenic] co-treated with [manganese chloride results in increased abundance of Manganese]] results in decreased expression of EMP2 mRNA (PMID 39836092)
- [sodium arsenite results in increased abundance of Arsenic] which results in decreased expression of EMP2 mRNA (PMID 39836092)
- [[sodium arsenite results in increased abundance of Arsenic] co-treated with [manganese chloride results in increased abundance of Manganese]] results in increased expression of ENO1 mRNA (PMID 39836092)
- [sodium arsenite results in increased abundance of Arsenic] which results in increased expression of ENO1 mRNA (PMID 39836092)
- [sodium arsenate results in increased abundance of Arsenic] which results in increased expression of ENO2 mRNA (PMID 32525701)
- [[sodium arsenite results in increased abundance of Arsenic] co-treated with [manganese chloride results in increased abundance of Manganese]] results in increased expression of ENOPH1 mRNA (PMID 39836092)
- [sodium arsenite results in increased abundance of Arsenic] which results in increased expression of ENOPH1 mRNA (PMID 39836092)
- [[sodium arsenite results in increased abundance of Arsenic] co-treated with [manganese chloride results in increased abundance of Manganese]] results in decreased expression of ENPP1 mRNA (PMID 39836092)
- [sodium arsenite results in increased abundance of Arsenic] which results in decreased expression of ENPP1 mRNA (PMID 39836092)
- [[sodium arsenite results in increased abundance of Arsenic] co-treated with [manganese chloride results in increased abundance of Manganese]] results in increased expression of ENPP4 mRNA (PMID 39836092)
- [sodium arsenite results in increased abundance of Arsenic] which results in increased expression of ENPP4 mRNA (PMID 39836092)
- [sodium arsenate results in increased abundance of Arsenic] which results in decreased expression of ENSA mRNA (PMID 32525701)
- [sodium arsenite results in increased abundance of Arsenic] which results in increased expression of ENTPD7 mRNA (PMID 39836092)
- salvianolic acid A inhibits the reaction [[sodium arsenite results in increased abundance of Arsenic] which results in increased expression of EPAS1 mRNA] (PMID 37879473)
- salvianolic acid A inhibits the reaction [[sodium arsenite results in increased abundance of Arsenic] which results in increased expression of EPAS1 protein] (PMID 37879473)
- [sodium arsenite results in increased abundance of Arsenic] which results in increased expression of EPAS1 mRNA (PMID 37879473)
- [sodium arsenite results in increased abundance of Arsenic] which results in increased expression of EPAS1 protein (PMID 37879473)
- [sodium arsenite results in increased abundance of Arsenic] which results in increased expression of EPB41 mRNA (PMID 39836092)
- [sodium arsenite results in increased abundance of Arsenic] which results in increased expression of EPB41L3 mRNA (PMID 39836092)
- [sodium arsenite results in increased abundance of Arsenic] which results in increased expression of EPB41L4B mRNA (PMID 39836092)
- [sodium arsenite results in increased abundance of Arsenic] which results in increased expression of EPB41L5 mRNA (PMID 39836092)
- [sodium arsenate results in increased abundance of Arsenic] which results in decreased expression of EPHA1 mRNA (PMID 32525701)
- [sodium arsenate results in increased abundance of Arsenic] which results in increased expression of EPHA2 mRNA (PMID 32525701)
- [sodium arsenate results in increased abundance of Arsenic] which results in decreased expression of EPHA4 mRNA (PMID 32525701)
- [[sodium arsenite results in increased abundance of Arsenic] co-treated with [manganese chloride results in increased abundance of Manganese]] results in decreased expression of EPHA4 mRNA (PMID 39836092)
- [sodium arsenite results in increased abundance of Arsenic] which results in decreased expression of EPHA4 mRNA (PMID 39836092)
- [sodium arsenite results in increased abundance of Arsenic] which results in decreased expression of EPHA5 mRNA (PMID 39836092)
- [[sodium arsenite results in increased abundance of Arsenic] co-treated with [manganese chloride results in increased abundance of Manganese]] results in increased expression of EPHB4 mRNA (PMID 39836092)
- [sodium arsenate results in increased abundance of Arsenic] which results in decreased expression of EPHB6 mRNA (PMID 32525701)
- [sodium arsenate results in increased abundance of Arsenic] which results in decreased expression of EPHX3 mRNA (PMID 32525701)
- [sodium arsenite results in increased abundance of Arsenic] which results in increased expression of EPS15L1 mRNA (PMID 39836092)
- [sodium arsenite results in increased abundance of Arsenic] which results in decreased expression of EPS8L2 mRNA (PMID 39836092)
- ERBB2 protein affects the reaction [[sodium arsenite results in increased abundance of Arsenic] which affects the expression of PCNA protein] (PMID 33396024)
- ERBB2 protein promotes the reaction [[sodium arsenite results in increased abundance of Arsenic] which results in increased expression of SNAI1 mRNA] (PMID 33396024)
- ERBB2 protein promotes the reaction [[sodium arsenite results in increased abundance of Arsenic] which results in increased expression of SNAI1 protein] (PMID 33396024)
- ERBB2 protein promotes the reaction [[sodium arsenite results in increased abundance of Arsenic] which results in increased expression of SNAI2 mRNA] (PMID 33396024)
- ERBB2 protein promotes the reaction [[sodium arsenite results in increased abundance of Arsenic] which results in increased expression of SNAI2 protein] (PMID 33396024)
- ERBB2 protein promotes the reaction [[sodium arsenite results in increased abundance of Arsenic] which results in increased expression of TWIST1 protein] (PMID 33396024)
- ERBB2 protein promotes the reaction [[sodium arsenite results in increased abundance of Arsenic] which results in increased expression of VIM mRNA] (PMID 33396024)
- ERBB2 protein promotes the reaction [[sodium arsenite results in increased abundance of Arsenic] which results in increased expression of VIM protein] (PMID 33396024)
- Genistein affects the reaction [ERBB2 protein affects the reaction [[sodium arsenite results in increased abundance of Arsenic] which affects the expression of PCNA protein]] (PMID 33396024)
- Genistein affects the reaction [[sodium arsenite results in increased abundance of Arsenic] which affects the phosphorylation of ERBB2 protein] (PMID 33396024)
- Genistein inhibits the reaction [ERBB2 protein promotes the reaction [[sodium arsenite results in increased abundance of Arsenic] which results in increased expression of SNAI1 protein]] (PMID 33396024)
- Genistein inhibits the reaction [ERBB2 protein promotes the reaction [[sodium arsenite results in increased abundance of Arsenic] which results in increased expression of SNAI2 protein]] (PMID 33396024)
- Genistein inhibits the reaction [ERBB2 protein promotes the reaction [[sodium arsenite results in increased abundance of Arsenic] which results in increased expression of VIM protein]] (PMID 33396024)
- reparixin affects the reaction [[sodium arsenite results in increased abundance of Arsenic] which affects the phosphorylation of ERBB2 protein] (PMID 33396024)
- [sodium arsenate results in increased abundance of Arsenic] which results in decreased expression of ERBB2 mRNA (PMID 32525701)
- [sodium arsenite results in increased abundance of Arsenic] which results in increased expression of and affects the phosphorylation of ERBB2 protein (PMID 33396024)
- [sodium arsenate results in increased abundance of Arsenic] which results in decreased expression of ERBB3 mRNA (PMID 32525701)
- [[sodium arsenite results in increased abundance of Arsenic] co-treated with [manganese chloride results in increased abundance of Manganese]] results in decreased expression of ERBB3 mRNA (PMID 39836092)
- [sodium arsenite results in increased abundance of Arsenic] which results in decreased expression of ERBB3 mRNA (PMID 39836092)
- [[sodium arsenite results in increased abundance of Arsenic] co-treated with [manganese chloride results in increased abundance of Manganese]] results in decreased expression of ERC1 mRNA (PMID 39836092)
- [sodium arsenite results in increased abundance of Arsenic] which results in decreased expression of ERC1 mRNA (PMID 39836092)
- [Palmitic Acid co-treated with Arsenic] affects the expression of ERCC1 mRNA (PMID 33736254)
- ERCC2 exon SNP results in increased susceptibility to Arsenic (PMID 17050553)
- ERCC2 gene SNP affects the susceptibility to Arsenic (PMID 17470448, 19834688, 31864032)
- ERCC2 gene SNP results in increased susceptibility to Arsenic (PMID 12749816)
- ERCC2 polymorphism affects the susceptibility to Arsenic (PMID 17687452)
- [sodium arsenite results in increased abundance of Arsenic] which results in decreased expression of ERCC2 mRNA (PMID 32031413)
- [sodium arsenite results in increased abundance of Arsenic] which results in decreased expression of ERCC2 protein (PMID 32031413)
- [sodium arsenite results in increased abundance of Arsenic] which results in increased expression of ERCC2 mRNA (PMID 39836092)
- trichostatin A inhibits the reaction [[sodium arsenite results in increased abundance of Arsenic] which results in decreased expression of ERCC2 mRNA] (PMID 32031413)
- trichostatin A inhibits the reaction [[sodium arsenite results in increased abundance of Arsenic] which results in decreased expression of ERCC2 protein] (PMID 32031413)
- [[sodium arsenite results in increased abundance of Arsenic] co-treated with [manganese chloride results in increased abundance of Manganese]] results in increased expression of ERCC4 mRNA (PMID 39836092)
- [sodium arsenite results in increased abundance of Arsenic] which results in decreased expression of ERCC4 mRNA (PMID 32031413)
- [sodium arsenite results in increased abundance of Arsenic] which results in decreased expression of ERCC4 protein (PMID 32031413)
- [sodium arsenite results in increased abundance of Arsenic] which results in increased expression of ERCC4 mRNA (PMID 39836092)
- trichostatin A inhibits the reaction [[sodium arsenite results in increased abundance of Arsenic] which results in decreased expression of ERCC4 mRNA] (PMID 32031413)
- trichostatin A inhibits the reaction [[sodium arsenite results in increased abundance of Arsenic] which results in decreased expression of ERCC4 protein] (PMID 32031413)
- [[sodium arsenite results in increased abundance of Arsenic] co-treated with [manganese chloride results in increased abundance of Manganese]] results in decreased expression of ERCC5 mRNA (PMID 39836092)
- [[sodium arsenite results in increased abundance of Arsenic] co-treated with [manganese chloride results in increased abundance of Manganese]] results in decreased expression of ERCC6L2 mRNA (PMID 39836092)
- [sodium arsenite results in increased abundance of Arsenic] which results in decreased expression of ERCC6L2 mRNA (PMID 39836092)
- [sodium arsenate results in increased abundance of Arsenic] which results in decreased expression of EREG mRNA (PMID 32525701)
- [[sodium arsenite results in increased abundance of Arsenic] co-treated with [manganese chloride results in increased abundance of Manganese]] results in decreased expression of ERFE mRNA (PMID 39836092)
- [sodium arsenite results in increased abundance of Arsenic] which results in decreased expression of ERFE mRNA (PMID 39836092)
- [sodium arsenite results in increased abundance of Arsenic] which results in increased expression of ERGIC2 mRNA (PMID 39836092)
- [[sodium arsenite results in increased abundance of Arsenic] co-treated with [manganese chloride results in increased abundance of Manganese]] results in decreased expression of ERI1 mRNA (PMID 39836092)
- [sodium arsenite results in increased abundance of Arsenic] which results in decreased expression of ERI1 mRNA (PMID 39836092)
- [sodium arsenite results in increased abundance of Arsenic] which results in decreased expression of ERLIN1 mRNA (PMID 39836092)
- [sodium arsenite results in increased abundance of Arsenic] which results in decreased expression of ERMARD mRNA (PMID 39836092)
- [sodium arsenite results in increased abundance of Arsenic] which results in increased expression of ERN1 mRNA (PMID 39836092)
- [arsenic trichloride results in increased abundance of Arsenic] which results in decreased expression of ERN2 mRNA (PMID 35625704)
- [sodium arsenate results in increased abundance of Arsenic] which results in increased expression of ERO1A mRNA (PMID 32525701)
- [[sodium arsenite results in increased abundance of Arsenic] co-treated with [manganese chloride results in increased abundance of Manganese]] results in increased expression of ERO1B mRNA (PMID 39836092)
- [sodium arsenite results in increased abundance of Arsenic] which results in increased expression of ERO1B mRNA (PMID 39836092)
- [[sodium arsenite results in increased abundance of Arsenic] co-treated with [manganese chloride results in increased abundance of Manganese]] results in increased expression of ERP44 mRNA (PMID 39836092)
- [sodium arsenite results in increased abundance of Arsenic] which results in increased expression of ERP44 mRNA (PMID 39836092)
- [sodium arsenite results in increased abundance of Arsenic] which results in increased expression of ESCO2 mRNA (PMID 39836092)
- [sodium arsenite results in increased abundance of Arsenic] which results in increased expression of ESD mRNA (PMID 39836092)
- [[sodium arsenite results in increased abundance of Arsenic] co-treated with [manganese chloride results in increased abundance of Manganese]] results in increased expression of ESF1 mRNA (PMID 39836092)
- [sodium arsenite results in increased abundance of Arsenic] which results in increased expression of ESF1 mRNA (PMID 39836092)
- [[sodium arsenite results in increased abundance of Arsenic] co-treated with [manganese chloride results in increased abundance of Manganese]] results in increased expression of ESM1 mRNA (PMID 39836092)
- [sodium arsenite results in increased abundance of Arsenic] which results in increased expression of ESM1 mRNA (PMID 39836092)
- [Estradiol co-treated with [sodium arsenite results in increased abundance of Arsenic]] results in decreased expression of ESR1 mRNA (PMID 35747940)
- [Estradiol co-treated with [sodium arsenite results in increased abundance of Arsenic]] results in increased expression of ESR2 mRNA (PMID 35747940)
